Kinetic measurements of one enzymatic reaction
Proteus vulgaris: tryptophanase (EC 4.1.99.1), tnaA (P28796). Source: Role of aspartate-133 and histidine-458 in the mechanism of tryptophan indole-lyase from Proteus vulgaris (PMID 14503866).
  forward direction; rate law Michaelis-Menten; recombinant; pH 8, 30 °C; kcat 6.29 s^-1, kcat/Km(L-Tryptophan) 2.25e+04 M^-1 s^-1, Km(L-Tryptophan) 0.00028 M
  forward direction
  forward direction; rate law Michaelis-Menten; recombinant; pH 8, 30 °C; Km(L-Tryptophan) 0.00026 M, kcat/Km(L-Tryptophan) 6650 M^-1 s^-1, kcat 1.73 s^-1
  forward direction; rate law Michaelis-Menten; recombinant; pH 8, 30 °C; kcat/Km(L-Tryptophan) 9320 M^-1 s^-1, Km(L-Tryptophan) 0.00018 M, kcat 1.66 s^-1
  forward direction; inhibited by L-Alanine; rate law Competitive inhibition; recombinant; pH 7.8, 30 °C; Ki(L-Alanine) 0.0245 ± 0.00208 M, kcat 6.29 s^-1, Km(L-Tryptophan) 0.00028 M
  forward direction; inhibited by Oxindolyl-L-alanine; rate law Competitive inhibition; recombinant; pH 7.8, 30 °C; Km(L-Tryptophan) 0.00028 M, Ki(Oxindolyl-L-alanine) 3e-06 ± 3e-08 M, kcat 6.29 s^-1
  forward direction; inhibited by L-Phenylalanine; rate law Competitive inhibition; recombinant; pH 7.8, 30 °C; Ki(L-Phenylalanine) 0.0046 ± 0.0003 M, Km(L-Tryptophan) 0.00028 M, kcat 6.29 s^-1
  forward direction; inhibited by beta-Phenyl-DL-serine; rate law Competitive inhibition; recombinant; pH 7.8, 30 °C; Ki(beta-Phenyl-DL-serine) 0.00071 ± 5e-05 M, kcat 6.29 s^-1, Km(L-Tryptophan) 0.00028 M
  forward direction; inhibited by L-Methionine; rate law Competitive inhibition; recombinant; pH 7.8, 30 °C; kcat 6.29 s^-1, Km(L-Tryptophan) 0.00028 M, Ki(L-Methionine) 0.00657 ± 0.0007 M
  forward direction; inhibited by L-Alanine
  forward direction; inhibited by Oxindolyl-L-alanine
  forward direction; inhibited by L-Phenylalanine
  forward direction; inhibited by beta-Phenyl-DL-serine
  forward direction; inhibited by L-Methionine
Proteus vulgaris: tryptophanase (EC 4.1.99.1), tnaA (P28796). Source: Tryptophanase from Proteus vulgaris: the conformational rearrangement in the active site, induced by the mutation of Tyrosine 72 to phenylalanine, and its mechanistic consequences (PMID 16455316).
  forward direction
  values for mutant Y72F, pH 7.8, 30.0 °C: Km(L-Tryptophan) 0.00012 M, kcat(L-Tryptophan) 4e-05 s^-1, kcat/Km(L-Tryptophan) 33 M^-1 s^-1

Reaction: H2O + L-Tryptophan <-> Pyruvate + NH3 + Indole (SABIO-RK)